Organism: Homo sapiens

Regulation collected from pathway and interaction resources:
Binding partners, no direction known: MACROH2A1 [HuRI, IntAct; PMID 25416956, 32296183]

Intercellular roles and location: intracellular

Target: ERICH2
Identifier: A1L162
Protein name: Glutamate-rich protein 2